Relations of Homo sapiens ATR in Comparative Toxicogenomics Database, through Pathway Commons
Gene-to-gene relations here were derived automatically, often by joining two papers through a shared chemical. They need not mean that one gene acts on the other.

ATR changes the state of CHEK1 [PMID 10859163, 10859164, 11090622, 11390642, 11865061, 11896572 and 281 more]; CHEK2 [PMID 10744722, 10973490, 11025670, 11085506, 11096068, 11390408 and 199 more]; H2AX [PMID 11673449, 19146767, 25288669]; SMC1A [PMID 11673449, 11877376, 11877377, 12447382, 12607003, 12607005 and 47 more]; TP53 [PMID 1406679, 8327466, 9363941, 9733514, 9733515, 9744860 and 394 more].
ATR controls consumption of Lasiocarpine [PMID 25288669]; aflatoxin B1 [PMID 25288669].
ATR controls expression of E2F1 [PMID 26921499]; E2F3 [PMID 26921499]; H2AX [PMID 23272087]; RRM2 [PMID 26921499]; RRM2B [PMID 26921499]; TP53 [PMID 17977830, 26921499].
ATR has its expression controlled by TP53 [PMID 36634904].
ATR has its state changed by PTEN [PMID 37802411]; SLC31A1 [PMID 21285353, 25594011]; TNF [PMID 25748550].
ATR is affected by (-)-epigallocatechin 3-gallate [PMID 22079256]; (S)-naringenin [PMID 36235125]; 17beta-estradiol [PMID 24481588, 31614463, 36581016]; 17beta-hydroxy-17-methylestra-4,9,11-trien-3-one [PMID 19318562, 23272087]; 2-palmitoylglycerol [PMID 37199045]; 4-hydroxynon-2-enal [PMID 12419474]; 5-aza-2'-deoxycytidine [PMID 17977830, 17991895]; Aflatoxin G1 [PMID 23907605]; Arsenic [PMID 25304211]; Arsenic Trioxide [PMID 16891316, 29274334]; Butylparaben [PMID 24481588]; CGP 52608 [PMID 28238834]; Copper [PMID 30911355]; Decamethylcyclopentasiloxane [PMID 27601420]; FR900359 [PMID 37730182]; Gold [PMID 36057382]; N(alpha)-methyl-L-tryptophan [PMID 31054353]; N-acetyl-L-cysteine [PMID 26451628]; Nicotine [PMID 23907605]; Nonidet P-40 [PMID 26552463]; O-methyleugenol [PMID 28818686]; PhIP [PMID 32342131]; Resveratrol [PMID 15975956, 23557933]; U0126 [PMID 25748550]; acetylsalicylic acid [PMID 20514442].
ATR is affected by acrolein [PMID 34958888]; aflatoxin B1 [PMID 27153756]; benzo[a]pyrene diol epoxide I [PMID 19150397]; bisphenol A [PMID 30816183, 31601247, 36235125, 36982678]; cadmium dichloride [PMID 26472689]; caffeine [PMID 11507241, 15975956, 18158334, 35688186]; camptothecin [PMID 25269479, 30555576]; casticin [PMID 29098808]; chelator [PMID 30911355]; chromium(6+) [PMID 16876463]; cisplatin [PMID 21285353, 21324906, 22006019, 24865317, 27594783, 37802411]; copper(II) oxide [PMID 22077320]; copper(II) sulfate [PMID 19549813]; cypermethrin [PMID 36063984]; deguelin [PMID 22227970]; dicrotophos [PMID 28302478]; erlotinib hydrochloride [PMID 29274334]; flavanones [PMID 21616090]; gallic acid [PMID 21887735]; hydroxyurea; isocyanates [PMID 19283680]; metformin [PMID 29309887]; methoxsalen [PMID 23907605]; methylparaben [PMID 24481588]; motexafin gadolinium [PMID 16357179].
ATR is affected by myricetin [PMID 32342131]; nefazodone [PMID 27288927]; nitenpyram [PMID 35568224]; octamethylcyclotetrasiloxane [PMID 27601420]; ouabain [PMID 31436044]; oxybenzone [PMID 36581016]; paclitaxel [PMID 29309887]; paracetamol [PMID 21420995, 26690555]; potassium chromate [PMID 22079256]; propylparaben [PMID 24481588]; quercetin [PMID 21632981]; rotenone [PMID 18191903]; selinexor [PMID 37899423]; silver(1+) nitrate [PMID 22831968]; sodium arsenite [PMID 23618899, 28589171]; sterigmatocystin [PMID 26914363]; tert-butyl hydroperoxide [PMID 12419474]; trovafloxacin [PMID 25748550]; urethane [PMID 28818685]; valproic acid [PMID 23179753]; zinc acetate [PMID 16357179].
ATR is in a complex with AR; MSH2; RORA; UXT.